# Interleukin-1 receptor
Organism: Homo sapiens
Source: UniProt family, family

Members (10):
1. IL18R1, IL18RAP, IL1R1, IL1R2, IL1RAP, IL1RAPL1, IL1RAPL2, IL1RL1, IL1RL2, SIGIRR